Pathway: glycerophospholipid metabolism
Organism: Neisseria gonorrhoeae (strain NCCP11945)

Class: Membrane lipid metabolism

Member: Glycerol-3-phosphate dehydrogenase [NAD(P)+], gene gpsA (NGK_2215), UniProt B4RQK9, EC 1.1.1.94
  dihydroxyacetone phosphate + NADH + H(+) => sn-glycerol 3-phosphate + NAD(+) [RHEA:11092]
  dihydroxyacetone phosphate + NADPH + H(+) => sn-glycerol 3-phosphate + NADP(+) [RHEA:11096]
  Location: Cytoplasm
  Function: Catalyzes the reduction of the glycolytic intermediate dihydroxyacetone phosphate (DHAP) to sn-glycerol 3-phosphate (G3P), the key precursor for phospholipid synthesis.
  Evidence for the pathway: by sequence model
